11,12,15-trihydroxyeicosatrienoic acid
Mus musculus, Comparative Toxicogenomics Database, MeSH C066049

Interactions in context:
- [ALOX15 protein affects the metabolism of Arachidonic Acid] which results in increased abundance of 11,12,15-trihydroxyeicosatrienoic acid (PMID 21193584)
